KSHV protein K6
KEGG ortholog K21659
Symbol: K6

[Pathways]
  Viral protein interaction with cytokine and cytokine receptor (map04061)
  Kaposi sarcoma-associated herpesvirus infection (map05167)
  Viral carcinogenesis (map05203)

[Networks]
  Kaposi sarcoma-associated herpesvirus (KSHV) (nt06164)
  Chemokine signaling (nt06533)
  KSHV vCCL1/2/3 to CCR signaling pathway (N00462)

[Functional classification]
  KEGG Orthology (KO) > Brite Hierarchies > Viral protein families > Viral proteins
  Viral proteins > dsDNA viruses > Kaposi's sarcoma-associated herpesvirus (Human herpesvirus 8)
  Viral network perturbations [br03223.html] > Cytokine-cytokine receptor interaction

[References]
  Rezaee SA et al. Kaposi's sarcoma-associated herpesvirus immune modulation: an overview. J Gen Virol 87:1781-804 (2006) doi:10.1099/vir.0.81919-0
